Organism: Homo sapiens
EC: 1.14.13.39
General function: Involved in oxidoreductase activity
Specific function: Produces nitric oxide (NO) which is a messenger molecule with diverse functions throughout the body. In macrophages, NO mediates tumoricidal and bactericidal actions. Also has nitrosylase activity and mediates cysteine S-nitrosylation of cytoplasmic target proteins such COX2.
Domains: NAD_binding_1 (PF00175), FAD_binding_1 (PF00667), Flavodoxin_1 (PF00258), NO_synthase (PF02898)

Reactions
reaction R00111 (experimental data)
reaction R00557 (experimental data)
reaction R00558 (experimental data)

Associated metabolites
Calcium; FAD; Flavin mononucleotide; Heme; NADP; NADPH; Citrulline (PMID 10906995, 10944418, 11742852, 10906994, 12745988); L-Arginine; Nitric oxide; Tetrahydrobiopterin; Miconazole (PMID 7683652, 7518297, 9873034, 7536941); Dexamethasone (PMID 17379310, 17494951, 17503181, 11752352); Asymmetric dimethylarginine (PMID 17937610); Imidazole (PMID 17139284, 17016423, 10592235); Oxygen; Water; N(omega)-Hydroxyarginine; Hydrogen Ion

Pathways
Amoebiasis (map05146); Arginine and proline metabolism (map00330); Calcium signaling pathway (map04020); Chagas disease (map05142); HIF-1 signaling pathway (map04066); Leishmaniasis (map05140); Peroxisome (map04146); Pertussis (map05133); Salmonella infection (map05132); Small cell lung cancer (map05222); Toxoplasmosis (map05145); Tuberculosis (map05152)

Gene Ontology
Biological process: regulation of cell proliferation; response to hypoxia; peptidyl-cysteine S-nitrosylation; inflammatory response; cellular response to lipopolysaccharide; arginine catabolic process; cellular response to interferon-gamma; nitric oxide biosynthetic process; blood coagulation; superoxide metabolic process; positive regulation of vasodilation; regulation of insulin secretion; nitric oxide mediated signal transduction; negative regulation of blood pressure; negative regulation of gene expression; interaction with host; phagosome maturation; positive regulation of guanylate cyclase activity; defense response to Gram-negative bacterium; innate immune response in mucosa; negative regulation of protein catabolic process; positive regulation of killing of cells of other organism; positive regulation of leukocyte mediated cytotoxicity; regulation of cellular respiration
Cellular component: cytosol; nucleus; peroxisome; perinuclear region of cytoplasm; cortical cytoskeleton
Function: ion binding; cation binding; metal ion binding; binding; nucleotide binding; catalytic activity; transition metal ion binding; nucleoside binding; purine nucleoside binding; adenyl nucleotide binding; protein binding; cofactor binding; oxidoreductase activity; transporter activity; fad or fadh2 binding; purine nucleotide binding; iron ion binding; nadp or nadph binding; coenzyme binding; monooxygenase activity; oxidoreductase activity, acting on paired donors, with incorporation or reduction of molecular oxygen, nadh or nadph as one donor, and incorporation of one atom of oxygen; heme binding; fmn binding; calmodulin binding; nitric-oxide synthase activity; oxidoreductase activity, acting on paired donors, with incorporation or reduction of molecular oxygen, nad or nadh as one donor, and incorporation of one atom of oxygen; electron transporter activity; tetrapyrrole binding; nadp binding; fad binding
Molecular function: NADP binding; protein homodimerization activity; flavin adenine dinucleotide binding; iron ion binding; heme binding; FMN binding; NADPH-hemoprotein reductase activity; arginine binding; nitric-oxide synthase activity; tetrahydrobiopterin binding
Process: metabolic process; nitrogen compound metabolic process; cellular nitrogen compound metabolic process; physiological process; metabolism; oxidation reduction; cellular metabolism; generation of precursor metabolites and energy; cellular nitrogen compound biosynthetic process; nitric oxide biosynthetic process; biosynthesis; nitric oxide biosynthesis; electron transport

References
PMID 15489334, PMID 16959974, PMID 7692964, PMID 7682706, PMID 7504305, PMID 7522054, PMID 7528017, PMID 7531687, PMID 7544004, PMID 9160867, PMID 7532248, PMID 7528267, PMID 7558036, PMID 9721329, PMID 12080081, PMID 10409685, PMID 10074942, PMID 12477932

Protein: Nitric oxide synthase, inducible (gene NOS2, UniProt P35228, HMDBP00926, locus 17q11.2-q12); also called HEP-NOS, Hepatocyte NOS, Inducible NO synthase, Inducible NOS, NOS type II, iNOS, Peptidyl-cysteine S-nitrosylase NOS2